# Prkaa1 (protein kinase, AMP-activated, alpha 1 catalytic subunit)

Organism: Mus musculus
Source: PhosphoSitePlus regulatory sites

Modified sites with a known effect (7):
- S172 phosphorylation: KIADFGLsNMMSDGE | domain Pkinase | function: enzymatic activity, induced | PMID 33400924; 38167670
- T183 phosphorylation: SDGEFLRtSCGSPNY | domain Pkinase | function: protein degradation; intracellular localization; phosphorylation; enzymatic activity, induced | process: carcinogenesis, induced; signaling pathway regulation; transcription, altered; autophagy, induced; cell growth, induced; apoptosis, inhibited; cytoskeletal reorganization; cell growth, altered | protein binding: AMPKA1 (induced) | note: AMPK/TBC1D1 signaling; Insulin signaling | PMID 11549258; 11994296; 12456889; 14985505; 17482548; 17525164; 18202101; 19138937; 19176702; 19942859; 21478880; 24563466; 24928508; 33531625; 33779513; 35256937; 38701557
- S184 phosphorylation: DGEFLRTsCGSPNYA | domain Pkinase | function: phosphorylation | process: autophagy, induced | PMID 19942859; 35256937
- T388 phosphorylation: ETPRARHtLDELNPQ | process: autophagy, induced | PMID 35256937
- S494 phosphorylation: GTATPQRsGSISNYR | domain AdenylateSensor | function: enzymatic activity, inhibited | PMID 26797128
- S496 phosphorylation: ATPQRSGsISNYRSC | domain AdenylateSensor | function: protein degradation; molecular association, regulation; ubiquitination; enzymatic activity, inhibited; phosphorylation | process: signaling pathway regulation | protein binding: TRIM72 (induced); AMPKG1 (disrupted); AMPKB1 (disrupted) | note: regulates the AMPK-MFF-DRP1 signaling pathway, inhibits phosphorylation at T172 | PMID 24928508; 33400924; 37890479; 38167670
- S508 phosphorylation: RSCQRSDsDAEAQGK | function: enzymatic activity, inhibited; phosphorylation | note: induces phosphorylation at S496 and inhibits phosphorylation at T183 further enhancing glucose production | PMID 24928508

Protein type: Autophagy; EC 2.7.11.1; EC 2.7.11.26; EC 2.7.11.27; EC 2.7.11.31; KINASE; Kinase, protein; Protein kinase, CAMK; Protein kinase, Ser/Thr (non-receptor)
UniProt: Q5EG47
